Organism: Haemophilus parasuis SH0165
Source: RegPrecise 3
Regulator type: RNA regulatory element
Size: 4 genes in 2 operons
Method: comparative genomics reconstruction; positions are relative to the first gene's start codon

Regulated operons:
- thiB. Element: TGTTCTCATCGGGGT... at -146 (score 63.4). Genes: thiB (HAPS_1254): Thiamin ABC transporter, substrate-binding component.
- thiM-thiD-thiE. Element: GACATTTAAGTCGGG... at -262 (score 69.6). Genes: thiM (HAPS_1841): Hydroxyethylthiazole kinase (EC 2.7.1.50); thiD (HAPS_1840): Phosphomethylpyrimidine kinase (EC 2.7.4.7); thiE (HAPS_1839): Thiamin-phosphate pyrophosphorylase (EC 2.5.1.3).

Regulon: TPP regulon
Biological process: Thiamine biosynthesis
Effector: Thiamine pyrophosphate
Regulator family: RF00059
Regulog: TPP - Pasteurellales
